Pathway figure: Crosstalk between the cGAS-STING and Hippo-YAP signaling pathways
Paper: Research progress on the mechanisms of cGAS-STING signaling in immune cell infiltration associated with vascular remodeling. Xiaoyu Zhang, et al. J Transl Med. 2026;24(NA). PMC12836951, F3
Candidate Homo sapiens genes, from OCR of the figure and alias matching: CGAS, MST1, LATS2, LATS1, IRF3

Caption: Crosstalk between the cGAS-STING and Hippo-YAP signaling pathways. Activation of the cytosolic DNA sensor cGAS by dsDNA leads to the synthesis of cGAMP, which subsequently activates the adaptor protein STING located on the endoplasmic reticulum and Golgi apparatus. STING activation promotes IRF3 phosphorylation and nuclear translocation, thereby inducing the expression of genes involved in the immune response. Meanwhile, cGAS-STING signaling upregulates MST1, a core kinase in the Hippo pathway, which phosphorylates and activates the LATS1/2-MOB1 complex. This activation results in the phosphorylation of YAP/TAZ, promoting their sequestration by 14–3-3 proteins and subsequent degradation through the proteasomal pathway. The inhibition of nuclear YAP/TAZ-TEAD transcriptional activity reduces vascular remodeling and inflammation. Collectively, this figure illustrates how cGAS-STING activation restrains Hippo-YAP signaling to modulate vascular homeostasis and limit pathological vascular remodeling
